Ziram
Mus musculus, Comparative Toxicogenomics Database, MeSH D015039

Ziram results in increased expression of protein:
- Ifng, Il4 (PMID 12062936)

Ziram results in decreased expression of protein:
- Nlrp3 (PMID 25929180)

Interactions in context:
- [Dietary Fats co-treated with 2-chloro-N-(4-chlorobiphenyl-2-yl)nicotinamide co-treated with Captan co-treated with Chlorpyrifos co-treated with thiacloprid co-treated with Thiophanate co-treated with Ziram] results in increased expression of ABCC2 mRNA (PMID 32745781)
- [Dietary Fats co-treated with 2-chloro-N-(4-chlorobiphenyl-2-yl)nicotinamide co-treated with Captan co-treated with Chlorpyrifos co-treated with thiacloprid co-treated with Thiophanate co-treated with Ziram] results in increased expression of ABCC3 mRNA (PMID 32745781)
- [Ziram co-treated with Thiophanate co-treated with Captan co-treated with Chlorpyrifos co-treated with 2-chloro-N-(4-chlorobiphenyl-2-yl)nicotinamide co-treated with thiacloprid] results in increased expression of ACOX1 mRNA (PMID 32736067)
- Acetylcysteine inhibits the reaction [Ziram results in decreased expression of and results in increased degradation of CASP1 protein] (PMID 25929180)
- Dithiothreitol inhibits the reaction [Ziram results in decreased expression of and results in increased degradation of CASP1 protein] (PMID 25929180)
- Edetic Acid inhibits the reaction [Ziram results in decreased expression of and results in increased degradation of CASP1 protein] (PMID 25929180)
- Mercaptoethanol inhibits the reaction [Ziram results in decreased expression of and results in increased degradation of CASP1 protein] (PMID 25929180)
- Ziram results in decreased expression of and results in increased degradation of CASP1 protein (PMID 25929180)
- [Ziram co-treated with Thiophanate co-treated with Captan co-treated with Chlorpyrifos co-treated with 2-chloro-N-(4-chlorobiphenyl-2-yl)nicotinamide co-treated with thiacloprid] results in increased expression of CD36 mRNA (PMID 32736067)
- [Ziram co-treated with Thiophanate co-treated with Captan co-treated with Chlorpyrifos co-treated with 2-chloro-N-(4-chlorobiphenyl-2-yl)nicotinamide co-treated with thiacloprid] results in increased expression of CPT1A mRNA (PMID 32736067)
- [Dietary Fats co-treated with 2-chloro-N-(4-chlorobiphenyl-2-yl)nicotinamide co-treated with Captan co-treated with Chlorpyrifos co-treated with thiacloprid co-treated with Thiophanate co-treated with Ziram] results in increased expression of CYP2B10 mRNA (PMID 32745781)
- [Ziram co-treated with Thiophanate co-treated with Captan co-treated with Chlorpyrifos co-treated with 2-chloro-N-(4-chlorobiphenyl-2-yl)nicotinamide co-treated with thiacloprid] results in increased expression of CYP2B10 mRNA (PMID 32736067)
- [Dietary Fats co-treated with 2-chloro-N-(4-chlorobiphenyl-2-yl)nicotinamide co-treated with Captan co-treated with Chlorpyrifos co-treated with thiacloprid co-treated with Thiophanate co-treated with Ziram] results in increased expression of CYP2B9 mRNA (PMID 32745781)
- [Dietary Fats co-treated with 2-chloro-N-(4-chlorobiphenyl-2-yl)nicotinamide co-treated with Captan co-treated with Chlorpyrifos co-treated with thiacloprid co-treated with Thiophanate co-treated with Ziram] results in increased expression of CYP2C29 mRNA (PMID 32745781)
- [Ziram co-treated with Thiophanate co-treated with Captan co-treated with Chlorpyrifos co-treated with 2-chloro-N-(4-chlorobiphenyl-2-yl)nicotinamide co-treated with thiacloprid] results in increased expression of CYP2C55 mRNA (PMID 32736067)
- [Ziram co-treated with Thiophanate co-treated with Captan co-treated with Chlorpyrifos co-treated with 2-chloro-N-(4-chlorobiphenyl-2-yl)nicotinamide co-treated with thiacloprid] results in increased expression of CYP3A11 mRNA (PMID 32736067)
- [Ziram co-treated with Thiophanate co-treated with Captan co-treated with Chlorpyrifos co-treated with 2-chloro-N-(4-chlorobiphenyl-2-yl)nicotinamide co-treated with thiacloprid] results in increased expression of CYP4A10 mRNA (PMID 32736067)
- [Dietary Fats co-treated with 2-chloro-N-(4-chlorobiphenyl-2-yl)nicotinamide co-treated with Captan co-treated with Chlorpyrifos co-treated with thiacloprid co-treated with Thiophanate co-treated with Ziram] results in increased expression of CYP4A14 mRNA (PMID 32745781)
- [Ziram co-treated with Thiophanate co-treated with Captan co-treated with Chlorpyrifos co-treated with 2-chloro-N-(4-chlorobiphenyl-2-yl)nicotinamide co-treated with thiacloprid] results in increased expression of CYP4A14 mRNA (PMID 32736067)
- [Dietary Fats co-treated with 2-chloro-N-(4-chlorobiphenyl-2-yl)nicotinamide co-treated with Captan co-treated with Chlorpyrifos co-treated with thiacloprid co-treated with Thiophanate co-treated with Ziram] results in increased expression of DIO1 mRNA (PMID 32745781)
- [Ziram co-treated with Thiophanate co-treated with Captan co-treated with Chlorpyrifos co-treated with 2-chloro-N-(4-chlorobiphenyl-2-yl)nicotinamide co-treated with thiacloprid] results in increased expression of ECI1 mRNA (PMID 32736067)
- [Ziram co-treated with Thiophanate co-treated with Captan co-treated with Chlorpyrifos co-treated with 2-chloro-N-(4-chlorobiphenyl-2-yl)nicotinamide co-treated with thiacloprid] results in increased expression of GFAP protein (PMID 32736067)
- [Dietary Fats co-treated with 2-chloro-N-(4-chlorobiphenyl-2-yl)nicotinamide co-treated with Captan co-treated with Chlorpyrifos co-treated with thiacloprid co-treated with Thiophanate co-treated with Ziram] results in increased expression of HMGCS2 mRNA (PMID 32745781)
- Ziram inhibits the reaction [Lipopolysaccharides results in increased expression of IFNB1 mRNA] (PMID 18177342)
- Ziram inhibits the reaction [Lipopolysaccharides results in increased expression of IL1B protein] (PMID 25929180)
- [Dietary Fats co-treated with 2-chloro-N-(4-chlorobiphenyl-2-yl)nicotinamide co-treated with Captan co-treated with Chlorpyrifos co-treated with thiacloprid co-treated with Thiophanate co-treated with Ziram] results in increased expression of INS1 protein (PMID 32745781)
- Ziram inhibits the reaction [Lipopolysaccharides results in increased activity of NFKB1 protein] (PMID 17015962)
- NR1I3 protein affects the susceptibility to [2-chloro-N-(4-chlorobiphenyl-2-yl)nicotinamide co-treated with Captan co-treated with Chlorpyrifos co-treated with Thiophanate co-treated with thiacloprid co-treated with Ziram] (PMID 29950287)
- [Ziram co-treated with Thiophanate co-treated with Captan co-treated with Chlorpyrifos co-treated with 2-chloro-N-(4-chlorobiphenyl-2-yl)nicotinamide co-treated with thiacloprid] results in increased expression of PDGFRB protein (PMID 32736067)
- [Dietary Fats co-treated with 2-chloro-N-(4-chlorobiphenyl-2-yl)nicotinamide co-treated with Captan co-treated with Chlorpyrifos co-treated with thiacloprid co-treated with Thiophanate co-treated with Ziram] results in increased expression of SERPINE1 mRNA (PMID 32745781)
- [Dietary Fats co-treated with 2-chloro-N-(4-chlorobiphenyl-2-yl)nicotinamide co-treated with Captan co-treated with Chlorpyrifos co-treated with thiacloprid co-treated with Thiophanate co-treated with Ziram] results in increased expression of SLC16A2 mRNA (PMID 32745781)
- SLC8A3 gene mutant form results in decreased susceptibility to Ziram (PMID 25284465)
- [Dietary Fats co-treated with 2-chloro-N-(4-chlorobiphenyl-2-yl)nicotinamide co-treated with Captan co-treated with Chlorpyrifos co-treated with thiacloprid co-treated with Thiophanate co-treated with Ziram] results in increased expression of SULT1B1 mRNA (PMID 32745781)
- [2-chloro-N-(4-chlorobiphenyl-2-yl)nicotinamide co-treated with Captan co-treated with Chlorpyrifos co-treated with thiacloprid co-treated with Thiophanate co-treated with Ziram] results in increased expression of THRSP mRNA (PMID 32745781)
- [Dietary Fats co-treated with 2-chloro-N-(4-chlorobiphenyl-2-yl)nicotinamide co-treated with Captan co-treated with Chlorpyrifos co-treated with thiacloprid co-treated with Thiophanate co-treated with Ziram] results in decreased expression of THRSP mRNA (PMID 32745781)
- Dietary Fats inhibits the reaction [[2-chloro-N-(4-chlorobiphenyl-2-yl)nicotinamide co-treated with Captan co-treated with Chlorpyrifos co-treated with thiacloprid co-treated with Thiophanate co-treated with Ziram] results in increased expression of THRSP mRNA] (PMID 32745781)
- [Dietary Fats co-treated with 2-chloro-N-(4-chlorobiphenyl-2-yl)nicotinamide co-treated with Captan co-treated with Chlorpyrifos co-treated with thiacloprid co-treated with Thiophanate co-treated with Ziram] results in increased expression of UGT2B5 mRNA (PMID 32745781)

Effects on cell and tissue processes:
- [2-chloro-N-(4-chlorobiphenyl-2-yl)nicotinamide co-treated with Captan co-treated with Chlorpyrifos co-treated with thiacloprid co-treated with Thiophanate co-treated with Ziram] affects acetate metabolic process, in Feces (PMID 32745781)
- [[2-chloro-N-(4-chlorobiphenyl-2-yl)nicotinamide co-treated with Captan co-treated with Chlorpyrifos co-treated with thiacloprid co-treated with Thiophanate co-treated with Ziram] affects acetate metabolic process] which results in increased abundance of Acetates, in Feces (PMID 32745781)
- [Ziram co-treated with Thiophanate co-treated with Captan co-treated with Chlorpyrifos co-treated with 2-chloro-N-(4-chlorobiphenyl-2-yl)nicotinamide co-treated with thiacloprid] results in increased cell population proliferation, in Hippocampus, Astrocytes (PMID 32736067)
- [2-chloro-N-(4-chlorobiphenyl-2-yl)nicotinamide co-treated with Captan co-treated with Chlorpyrifos co-treated with thiacloprid co-treated with Thiophanate co-treated with Ziram] affects cholesterol metabolic process, in Plasma (PMID 32745781)
- [[2-chloro-N-(4-chlorobiphenyl-2-yl)nicotinamide co-treated with Captan co-treated with Chlorpyrifos co-treated with thiacloprid co-treated with Thiophanate co-treated with Ziram] affects cholesterol metabolic process] which results in increased abundance of Cholesterol, in Plasma (PMID 32745781)
- [Dietary Fats co-treated with 2-chloro-N-(4-chlorobiphenyl-2-yl)nicotinamide co-treated with Captan co-treated with Chlorpyrifos co-treated with thiacloprid co-treated with Thiophanate co-treated with Ziram] affects cholesterol metabolic process, in Plasma (PMID 32745781)
- [[Dietary Fats co-treated with 2-chloro-N-(4-chlorobiphenyl-2-yl)nicotinamide co-treated with Captan co-treated with Chlorpyrifos co-treated with thiacloprid co-treated with Thiophanate co-treated with Ziram] affects cholesterol metabolic process] which results in increased abundance of Cholesterol, in Plasma (PMID 32745781)
- [[Dietary Fats co-treated with 2-chloro-N-(4-chlorobiphenyl-2-yl)nicotinamide co-treated with Captan co-treated with Chlorpyrifos co-treated with thiacloprid co-treated with Thiophanate co-treated with Ziram] affects cholesterol metabolic process] which results in increased abundance of Cholesterol, LDL, in Plasma (PMID 32745781)
- [2-chloro-N-(4-chlorobiphenyl-2-yl)nicotinamide co-treated with Captan co-treated with Chlorpyrifos co-treated with thiacloprid co-treated with Thiophanate co-treated with Ziram] affects fatty acid metabolic process, in Feces (PMID 32745781)
- [[2-chloro-N-(4-chlorobiphenyl-2-yl)nicotinamide co-treated with Captan co-treated with Chlorpyrifos co-treated with thiacloprid co-treated with Thiophanate co-treated with Ziram] affects fatty acid metabolic process] which affects the abundance of Fatty Acids, in Feces (PMID 32745781)
- [2-chloro-N-(4-chlorobiphenyl-2-yl)nicotinamide co-treated with Captan co-treated with Chlorpyrifos co-treated with thiacloprid co-treated with Thiophanate co-treated with Ziram] affects glucose metabolic process, in Feces (PMID 32745781)
- [[2-chloro-N-(4-chlorobiphenyl-2-yl)nicotinamide co-treated with Captan co-treated with Chlorpyrifos co-treated with thiacloprid co-treated with Thiophanate co-treated with Ziram] affects glucose metabolic process] which results in increased abundance of Glucose, in Feces (PMID 32745781)
- [Ziram co-treated with Thiophanate co-treated with Captan co-treated with Chlorpyrifos co-treated with 2-chloro-N-(4-chlorobiphenyl-2-yl)nicotinamide co-treated with thiacloprid] results in decreased locomotion involved in locomotory behavior (PMID 32736067)
- SLC8A3 gene mutant form inhibits the reaction [Ziram results in increased positive regulation of neuron death], in Embryo, Mammalian, Mesencephalon, Neurons, Cells, Cultured (PMID 25284465)
- Ziram results in increased positive regulation of neuron death, in Embryo, Mammalian, Mesencephalon, Neurons, Cells, Cultured (PMID 25284465)
- Ziram results in decreased retinoic acid receptor signaling pathway, in Embryo, Mammalian, Mesoderm, Multipotent Stem Cells (PMID 31652400)
- Ziram results in decreased smoothened signaling pathway, in 3T3 Cells (PMID 31652400)
- [Ziram co-treated with Thiophanate co-treated with Captan co-treated with Chlorpyrifos co-treated with 2-chloro-N-(4-chlorobiphenyl-2-yl)nicotinamide co-treated with thiacloprid] affects social behavior (PMID 32736067)
- [2-chloro-N-(4-chlorobiphenyl-2-yl)nicotinamide co-treated with Captan co-treated with Chlorpyrifos co-treated with thiacloprid co-treated with Thiophanate co-treated with Ziram] affects succinate metabolic process, in Feces (PMID 32745781)
- [[2-chloro-N-(4-chlorobiphenyl-2-yl)nicotinamide co-treated with Captan co-treated with Chlorpyrifos co-treated with thiacloprid co-treated with Thiophanate co-treated with Ziram] affects succinate metabolic process] which results in decreased abundance of Succinic Acid, in Feces (PMID 32745781)
- [2-chloro-N-(4-chlorobiphenyl-2-yl)nicotinamide co-treated with Captan co-treated with Chlorpyrifos co-treated with thiacloprid co-treated with Thiophanate co-treated with Ziram] affects urea metabolic process, in Urine (PMID 32745781)
- [[2-chloro-N-(4-chlorobiphenyl-2-yl)nicotinamide co-treated with Captan co-treated with Chlorpyrifos co-treated with thiacloprid co-treated with Thiophanate co-treated with Ziram] affects urea metabolic process] which affects the abundance of Urea, in Urine (PMID 32745781)
- [Dietary Fats co-treated with 2-chloro-N-(4-chlorobiphenyl-2-yl)nicotinamide co-treated with Captan co-treated with Chlorpyrifos co-treated with thiacloprid co-treated with Thiophanate co-treated with Ziram] results in increased white fat cell differentiation, in Epididymis (PMID 32745781)
- [Dietary Fats co-treated with 2-chloro-N-(4-chlorobiphenyl-2-yl)nicotinamide co-treated with Captan co-treated with Chlorpyrifos co-treated with thiacloprid co-treated with Thiophanate co-treated with Ziram] results in increased white fat cell differentiation, in Subcutaneous Fat (PMID 32745781)
